Narbomycin (cpd08795) in ModelSEED biochemistry

formula C28H48NO7, charge 1, mass 510.0; SMILES CC[C@H]1OC(=O)[C@H](C)C(=O)[C@H](C)[C@@H](O[C@@H]2O[C@H](C)C[C@H]([NH+](C)C)[C@H]2O)[C@@H](C)C[C@@H](C)C(=O)/C=C/[C@H]1C; InChIKey OXFYAOOMMKGGAI-JLTOUBQASA-O

Synonyms: (3R,5R,6S,7S,9R,11E,13R,14R)-14-ethyl-3,5,7,9,13-pentamethyl-2,4,10-trioxooxacyclotetradec-11-en-6-yl 3,4,6-trideoxy-3-(dimethylazaniumyl)-beta-D-xylo-hexopyranoside

KEGG C11998; MetaCyc CPD-13834; ChEBI 76801

Formed in:
- dTDP-D-desosamine + Narbonolide <=> H+ + dTDP + Narbomycin (rxn04322, EC 2.4.1.277)
- H2O [inside] + ATP [inside] + Narbomycin [inside] => ADP [inside] + Phosphate [inside] + H+ [inside] + Narbomycin [outside] (rxn18774, EC 3.6.3.44)
- dTDP-alpha-D-desosamine + Narbonolide <=> H+ + dTDP + Narbomycin (rxn39727)
Consumed in:
- NADPH + O2 + H+ + Narbomycin => H2O + NADP + Pikromycin (rxn04325)
- NADPH + O2 + H+ + Narbomycin => H2O + NADP + Neopikromycin (rxn40374)
- 2 NADPH + 2 O2 + 2 H+ + Narbomycin => 2 H2O + 2 NADP + Novapikromyin (rxn40375)
- O2 + 2 H+ + Narbomycin + 2 Reduced-ferredoxins <=> H2O + 2 Oxidized-ferredoxins + Neopikromycin (rxn43311)
- O2 + 2 H+ + Narbomycin + 2 Reduced-ferredoxins <=> H2O + Pikromycin + 2 Oxidized-ferredoxins (rxn43550)
- O2 + 2 H+ + Narbomycin + 2 reduced [2Fe-2S]-[ferredoxin] <=> H2O + Pikromycin + 2 oxidized [2Fe-2S]-[ferredoxin] (rxn51084)
- O2 + 2 H+ + Narbomycin + 2 reduced [2Fe-2S]-[ferredoxin] <=> H2O + Neopikromycin + 2 oxidized [2Fe-2S]-[ferredoxin] (rxn51196)
- 2 O2 + 4 H+ + Narbomycin + 4 reduced [2Fe-2S]-[ferredoxin] <=> 2 H2O + Novapikromyin + 4 oxidized [2Fe-2S]-[ferredoxin] (rxn51197)